C8y-C8y:C6a+*-*+O1a:C8x+C8y-C8x+C8y; C8y-C8y:N1a+*-*+O1a:C8x+C8y-C8x+C8y
KEGG reaction class RC00192 (atom-type changes at the reaction centre, the different atoms and the matched atoms)

[Substrate-product pairs]
- Catechol / Anthranilate

[Reactions]
- Anthranilate + Oxygen + NADH + H+ <=> Catechol + Ammonia + CO2 + NAD+ (R00823)
- Anthranilate + Oxygen + NADPH + H+ <=> Catechol + Ammonia + CO2 + NADP+ (R00825)

[Pathways]
- Aminobenzoate degradation (rn00627)
- Metabolic pathways (rn01100)
- Microbial metabolism in diverse environments (rn01120)

[Orthologs]
- anthranilate 1,2-dioxygenase (deaminating, decarboxylating) large subunit [EC:1.14.12.1] (K05599)
- anthranilate 1,2-dioxygenase (deaminating, decarboxylating) small subunit [EC:1.14.12.1] (K05600)
- anthranilate 1,2-dioxygenase reductase component [EC:1.18.1.-] (K11311)
- anthranilate 1,2-dioxygenase large subunit [EC:1.14.12.1] (K16319)
- anthranilate 1,2-dioxygenase small subunit [EC:1.14.12.1] (K16320)
- anthranilate 1,2-dioxygenase ferredoxin component (K18248)
- anthranilate 1,2-dioxygenase ferredoxin reductase component [EC:1.18.1.-] (K18249)
